MNXR152376: 5-oxopent-3-ene-1,2,5-tricarboxylate carboxy-lyase

Reaction: CO2 (MNXM13) + cis-2-oxohept-3-enedioic acid (MNXM727972) = 5-Carboxy-2-oxohept-3-enedioate (MNXM730307)
Mass and charge balanced.
Compounds:
- CO2 (MNXM13; chebi:16526), CO2, charge 0, SMILES O=C=O
- cis-2-oxohept-3-enedioic acid (MNXM727972; chebi:1254), C7H8O5, charge 0, SMILES O=C(O)CC/C=C\C(=O)C(=O)O
- 5-Carboxy-2-oxohept-3-enedioate (MNXM730307; keggC:C04052), C8H8O7, charge 0, SMILES O=C(O)CC(/C=C\C(=O)C(=O)O)C(=O)O
EC numbers: 4.1.1.68 (5-oxopent-3-ene-1,2,5-tricarboxylate decarboxylase)

The same reaction in each source database:
- KEGG R04133 (5-oxopent-3-ene-1,2,5-tricarboxylate carboxy-lyase): 5-Carboxy-2-oxohept-3-enedioate <=> 2-Oxohept-3-enedioate + CO2
